Curated chemical-gene interactions, Comparative Toxicogenomics Database
Organism: Mus musculus

Effects on cell and tissue processes:
- the compound results in decreased cellular metabolic process, in Neural Stem Cells (PMID 30808901)

Compound: furaneol (MeSH C058427)
